Organism: Homo sapiens

Receptors in cell-cell communication lists:
- ???: listed by Kirouac 2010

Ligand: Thrombospondin 1 (TSP1)